Cad96Ca
Organism: Drosophila melanogaster
Protein name: Tyrosine kinase receptor Cad96Ca

Receptors in cell-cell communication lists:
1. Cad96Ca (Tyrosine kinase receptor Cad96Ca): listed by FlyPhoneDB2; other; high rank; annotation